a 3'end (2'-deoxyribonucleotide 3'-phosphate)-DNA (cpd42577) in ModelSEED biochemistry

Formed in:
- H2O + a 3'-end 2'-deoxyribonucleotide-(2,3-dehydro-2,3-deoxyribose 5'-phosphate)-DNA <=> H+ + (2E,4S)-4,5-dihydroxypent-2-enal + a 3'end (2'-deoxyribonucleotide 3'-phosphate)-DNA (rxn55941)
- H2O + a 3'-end 2'-deoxyribonucleotide-3'-(L-tyrosyl phosphate)-DNA <=> H+ + L-Tyrosine + a 3'end (2'-deoxyribonucleotide 3'-phosphate)-DNA (rxn55950)
Consumed in:
- H2O + a 3'end (2'-deoxyribonucleotide 3'-phosphate)-DNA <=> Phosphate + a 3'-end 2'-deoxyribonucleotide-DNA (rxn48884)